Organism: Thermotoga neapolitana (strain ATCC 49049 / DSM 4359 / NBRC 107923 / NS-E)

Sub-pathway: chorismate from D-erythrose 4-phosphate and phosphoenolpyruvate
Step 3 of 7: 3-dehydroquinate dehydratase, gene aroQ (CTN_0321), UniProt B9KBV1, EC 4.2.1.10
  3-dehydroquinate = 3-dehydroshikimate + H2O [RHEA:21096]
  Evidence for the pathway: by sequence model
Step 4 of 7: Shikimate dehydrogenase, gene aroE (CTN_0325), UniProt B9KBV5, EC 1.1.1.25
  shikimate + NADP(+) = 3-dehydroshikimate + NADPH + H(+) [RHEA:17737]
Step 6 of 7: 3-phosphoshikimate 1-carboxyvinyltransferase, gene aroA (CTN_0326), UniProt B9KBV6, EC 2.5.1.19
  3-phosphoshikimate + phosphoenolpyruvate => 5-O-(1-carboxyvinyl)-3-phosphoshikimate + phosphate [RHEA:21256]
  Location: Cytoplasm
  Evidence for the pathway: by sequence model

Pathway: chorismate biosynthesis (metabolic intermediate biosynthesis) in Thermotoga neapolitana (strain ATCC 49049 / DSM 4359 / NBRC 107923 / NS-E).
